SYNJ1 (Homo sapiens): relations recorded in PathBank
The pairs below are inferred automatically from reactions and complexes. Any citations are for those, not for the pair itself.

SYNJ1 catalyses a step that follows the step catalysed by ERBB2; INPP5D; INPP5E; PIK3C2A; PIK3CD [PMID 2174051, 7624799, 7713498, 8246984, 8552192, 9113989 and 3 more]; PIK3R1 [PMID 2174051, 7624799, 7713498, 8246984, 8552192, 9113989 and 4 more]; PIP4K2A [PMID 2538472, 8552192, 9367159, 9428629, 10224048, 10593988 and 9 more]; PTEN [PMID 1718960, 7721860, 7761412, 8006039, 8552192, 8681945 and 15 more].
SYNJ1 catalyses a step that precedes the step catalysed by AMBRA1; BECN1; ERBB2; FIG4; PI4KA; PIK3C2A [PMID 7624799, 7713498, 7721860, 7761412, 8246984, 8552192 and 25 more]; PIK3C3; PIK3CD [PMID 7624799, 7713498, 7721860, 7761412, 8246984, 9113989 and 24 more]; PIK3R1 [PMID 7624799, 7713498, 7721860, 7761412, 8246984, 9113989 and 24 more]; PIK3R4; PIKFYVE; PIP5K1A [PMID 9211928, 9367159, 9660759, 10224048, 11084340, 11302699 and 17 more]; VAC14.